# DMPP
KEGG compound C07488
Also called: Dimethylphenylpiperazinium iodide; 1,1-Dimethyl-4-phenylpiperazinium Iodide

[Properties]
- Formula: C12H19N2. I
- Exact mass: 318.0593
- Mol weight: 318.20

[Cross-references]
- CAS: 54-77-3
- PubChem: 9691
- ChEBI: 4290
- NIKKAJI: J237.293B
